Gluconeogenesis in Rhizobium rhizogenes (strain K84 / ATCC BAA-868) (Agrobacterium radiobacter)

Class: Carbohydrate biosynthesis

Member: Phosphoenolpyruvate carboxykinase (ATP), gene pckA (Arad_0047), UniProt B9JG59, EC 4.1.1.49
  oxaloacetate + ATP = phosphoenolpyruvate + ADP + CO2 [RHEA:18617]
  Cofactors: Mn(2+)
  Location: Cytoplasm
  Function: Involved in the gluconeogenesis. Catalyzes the conversion of oxaloacetate (OAA) to phosphoenolpyruvate (PEP) through direct phosphoryl transfer between the nucleoside triphosphate and OAA.
  Evidence for the pathway: by sequence model
Member: Glucose-6-phosphate isomerase, gene pgi (Arad_0744), UniProt B9J8H9, EC 5.3.1.9
  alpha-D-glucose 6-phosphate = beta-D-fructose 6-phosphate [RHEA:11816]
  Location: Cytoplasm
  Evidence for the pathway: by sequence model
